(16Z,19Z,22Z,25Z,28Z,31Z)-tetratriacontahexaenoyl-CoA (cpd40435) in ModelSEED biochemistry

formula C55H86N7O17P3S, charge -4; SMILES CC/C=C\C/C=C\C/C=C\C/C=C\C/C=C\C/C=C\CCCCCCCCCCCCCCC(=O)SCCNC(=O)CCNC(=O)[C@H](O)C(C)(C)COP(=O)([O-])OP(=O)([O-])OC[C@H]1O[C@@H](n2cnc3c(N)ncnc32)[C@H](O)[C@@H]1OP(=O)([O-])[O-]; InChIKey FXRHOTNQXWRAIF-MPCBISQCSA-J

Synonyms: (16Z,19Z,22Z,25Z,28Z,31Z)-tetratriacontahexaenoyl-coenzyme A(4-); 3'-phosphonatoadenosine 5'-{3-[(3R)-3-hydroxy-2,2-dimethyl-4-({3-[(2-{[(16Z,19Z,22Z,25Z,28Z,31Z)-tetratriconta-16,19,22,25,28,31-hexaenoyl]sulfanyl}ethyl)amino]-3-oxopropyl}amino)-4-oxobutyl] diphosphate}; C34:6(omega-3)-CoA(4-); all-cis-(omega-3)-tetratriacontahexaenoyl-CoA(4-)

ChEBI 74319

Formed in:
- NADPH + H+ + (2E,16Z,19Z,22Z,25Z,28Z,31Z)-tetratriacontaheptaenoyl-CoA => NADP + (16Z,19Z,22Z,25Z,28Z,31Z)-tetratriacontahexaenoyl-CoA (rxn51028)
Consumed in:
- H+ + Malonyl-CoA + (16Z,19Z,22Z,25Z,28Z,31Z)-tetratriacontahexaenoyl-CoA <=> CoA + CO2 + 3-oxo-(18Z,21Z,24Z,27Z,30Z,33Z)-hexatriacontahexaenoyl-CoA (rxn50586)